Pathway figure: Clinical therapeutic strategies for targeting cancer stem cells (CSCs)
Paper: Cancer stem cells: Bridging microenvironmental interactions and clinical therapy. Huiling Wang, et al. Clin Transl Med. 2025 Jul;15(7). PMC12264091, F4
Candidate Homo sapiens genes, from OCR of the figure and alias matching: OLFM4, WNT2, MIF, BMI1

Caption: Clinical therapeutic strategies for targeting cancer stem cells (CSCs). The targeted therapy strategies for CSCs mainly include the following aspects: 1. Targeting cancer stem cells that are resistant to radiotherapy can restore the sensitivity of tumour tissue to radiotherapy; 2. The combination of CSCs expansion‐related inhibitors and chemotherapy drugs can effectively improve the efficacy of tumour therapy; 3. Due to the resistance of CSCs to immunotherapy, dendritic cell (DC) vaccines targeting CSCs markers such as Olfactomedin 4 (OLFM4) can be designed to enhance antigen delivery and immune response; 4. The combination immune checkpoint blockade (ICB) treatment strategy combines programmed cell death‐1 (PD‐1)/programmed death‐ligand 1 (PD‐L1) checkpoint inhibitors with CSCs‐specific vaccines (DC‐P‐OLFM4) or engineered cytokines (PD1‐IL2v); 5. Many bioactive ingredients are also used to target CSCs, such as neem leaf glycoprotein (NLGP), which can restore stemness enhancement induced by CD8+ T cell exhaustion; 6. Nanotechnology enhances drug delivery to CSCs. The challenges include overcoming compensatory pathway activation, metabolic plasticity and toxicity to normal stem cells. Future directions emphasise multi‐omics‐guided precision therapy and microenvironmental remodelling
